Relations of Homo sapiens UPF1 in Comparative Toxicogenomics Database, through Pathway Commons
Pathway Commons computed the links between genes from records about chemicals. Many just mean that two genes share a chemical or a treatment in the cited papers.

UPF1 has its expression controlled by ESR2 [PMID 19059307, 20404318].
UPF1 is affected by 17beta-estradiol [PMID 20404318]; 17beta-hydroxy-17-methylestra-4,9,11-trien-3-one [PMID 17220478]; 2,2',4,4'-Tetrabromodiphenyl ether [PMID 31675489]; 2,4,6-tribromophenol [PMID 31675489]; 2-methylcholine [PMID 21179406]; 3,3',5,5'-tetrabromobisphenol A [PMID 31675489]; 4,4'-sulfonyldiphenol [PMID 31601247, 34186270]; Arsenic [PMID 25304211]; FR900359 [PMID 37730182]; Zinc deficiency [PMID 18593933]; afimoxifene [PMID 16849584]; amlexanox [PMID 28743738]; aristolochic acid A [PMID 33212167]; benzo[a]pyrene [PMID 27901495]; bisphenol A [PMID 31675489, 34186270, 36572933]; cadmium atom [PMID 35301059]; caffeine [PMID 35688186]; carmustine [PMID 15980968]; coumarin [PMID 35688186]; cytochalasin D [PMID 28743738]; diazinon [PMID 22964155]; dicrotophos [PMID 28302478]; geneticin [PMID 28743738]; ivermectin [PMID 32959892]; jaspamide [PMID 28743738].
UPF1 is affected by methyl methanesulfonate [PMID 23649840]; ozone [PMID 35430440]; perfluorooctanoic acid [PMID 26879310]; raloxifene hydrochloride [PMID 14699072, 19059307]; ribonucleotide; rotenone [PMID 29955902]; sodium arsenite [PMID 29319823, 30528433, 34032870]; tamoxifen [PMID 14699072, 19059307]; thimerosal [PMID 27188386]; torcetrapib [PMID 23228038]; urethane [PMID 28818685]; valproic acid [PMID 25979313, 29154799].
UPF1 is in a complex with ACTG1; NDRG1.